Methylhistamines
Homo sapiens, Comparative Toxicogenomics Database, MeSH D008761

Interactions in context:
- Methylhistamines binds to and results in increased activity of HRH3 protein (PMID 12706455)
